One subsystem of Curated model of A. baumannii ATCC 19606 (BioModels MODEL2406250008), a genome-scale metabolic model of Acinetobacter baumannii ATCC 19606 = CIP 70.34 = JCM 6841: 26 reactions and 23 genes.

- L-Aspartate + ATP => ADP + 4-Phospho-L-aspartate in the cytoplasm. ATP:L-aspartate 4-phosphotransferase (EC 2.7.2.4), encoded by PROKKA_03367.
- 4-Phospho-L-aspartate + NADPH => NADP+ + Orthophosphate + L-Aspartate 4-semialdehyde in the cytoplasm. L-Aspartate-4-semialdehyde:NADP+ oxidoreductase (phosphorylating) (EC 1.2.1.11), encoded by PROKKA_00700.
- L-Aspartate 4-semialdehyde + NADH + H+ => L-Homoserine + NAD+ in the cytoplasm. L-Homoserine:NAD+ oxidoreductase (EC 1.1.1.3), encoded by PROKKA_02968 or PROKKA_00885.
- Acetyl-CoA + L-Homoserine => CoA + O-Acetyl-L-homoserine in the cytoplasm. Acetyl-CoA:L-homoserine O-acetyltransferase (EC 2.3.1.31), encoded by PROKKA_00645.
- O-Acetyl-L-homoserine + Hydrogen sulfide <=> L-Homocysteine + Acetate in the cytoplasm. O-acetyl-L-homoserine:hydrogen sulfide S-(3-amino-3-carboxypropyl)transferase (EC 2.5.1.49), encoded by PROKKA_01420.
- O-Acetyl-L-homoserine + Thiosulfate + Thioredoxin + H+ <=> L-Homocysteine + Sulfite + Thioredoxin disulfide + Acetate in the cytoplasm. O-Acetyl-L-homoserine acetate-lyase (L-homocysteine forming) (EC 2.5.1.49), encoded by PROKKA_01420.
- Sulfite + Mercaptopyruvate <=> Pyruvate + Thiosulfate in the cytoplasm. 3-Mercaptopyruvate:cyanide sulfurtransferase (EC 2.8.1.2), encoded by PROKKA_01278.
- D-Cysteine + H2O <=> Hydrogen sulfide + Ammonia + Pyruvate in the cytoplasm. D-cysteine sulfide-lyase (deaminating (EC 4.4.1.15), encoded by PROKKA_00422.
- O-Acetyl-L-serine + Hydrogen sulfide => L-Cysteine + Acetate in the cytoplasm. O3-acetyl-L-serine:hydrogen-sulfide 2-amino-2-carboxyethyltransferase (EC 2.5.1.47, 2.5.1.65), encoded by PROKKA_00566 or PROKKA_00932.
- L-Cysteine + H2O => Hydrogen sulfide + Pyruvate + Ammonia in the cytoplasm. L-Cysteine hydrogen-sulfide-lyase (deaminating (EC 4.4.1.1, 4.4.1.8), encoded by PROKKA_01559.
- O-Succinyl-L-homoserine + Hydrogen sulfide <=> L-Homocysteine + Succinate in the cytoplasm. O4-succinyl-L-homoserine:hydrogen sulfide S-(3-amino-3-carboxypropyl)transferase (EC 2.5.1.48, 2.5.1.-), encoded by PROKKA_02990.
- L-Homocysteine + 5-Methyltetrahydrofolate <=> Tetrahydrofolate + L-Methionine in the cytoplasm. 5-Methyltetrahydrofolate:L-homocysteine S-methyltransferase (EC 2.1.1.13), encoded by PROKKA_00234.
- L-Methionine + ATP + H2O => Diphosphate + Orthophosphate + S-Adenosyl-L-methionine in the cytoplasm. ATP:L-methionine S-adenosyltransferase (EC 2.5.1.6), encoded by PROKKA_03139.
- S-Adenosyl-L-methionine + DNA cytosine <=> S-Adenosyl-L-homocysteine + DNA 5-methylcytosine in the cytoplasm. S-adenosyl-L-methionine:DNA (cytosine-5-)-methyltransferase (EC 2.1.1.37), encoded by PROKKA_03382 or PROKKA_02861.
- S-Adenosyl-L-homocysteine + H2O => S-Ribosyl-L-homocysteine + Adenine in the cytoplasm. S-Adenosyl-L-homocysteine homocysteinylribohydrolase (EC 3.2.2.9), encoded by PROKKA_00413 or PROKKA_01106.
- 5-Methyltetrahydropteroyltri-L-glutamate + L-Homocysteine => Tetrahydropteroyltri-L-glutamate + L-Methionine in the cytoplasm. 5-Methyltetrahydropteroyltri-L-glutamate:L-homocysteine S-methyltransferase (EC 2.1.1.14), encoded by PROKKA_00463.
- O-Acetyl-L-serine + Thiosulfate => S-Sulfo-L-cysteine + Acetate in the cytoplasm. O3-acetyl-L-serine acetate-lyase (adding hydrogen sulfide) (EC 2.5.1.47), encoded by PROKKA_00566 or PROKKA_00932.
- L-Aspartate 4-semialdehyde + NADPH + H+ => NADP+ + L-Homoserine in the cytoplasm. L-Homoserine:NADP+ oxidoreductase (EC 1.1.1.3), encoded by PROKKA_02968 or PROKKA_00885.
- L-Serine + Acetyl-CoA => CoA + O-Acetyl-L-serine in the cytoplasm. Acetyl-CoA:L-serine O-acetyltransferase (EC 2.3.1.30), encoded by PROKKA_03214 or PROKKA_03269.
- L-Serine => Dehydroalanine + H2O in the cytoplasm. L-serine hydro-lyase (EC 4.3.1.17), encoded by PROKKA_03664.
- L-Cystathionine + H2O => L-Homocysteine + Pyruvate + Ammonia in the cytoplasm. L-cystathionine L-homocysteine-lyase (deaminating (EC 4.4.1.8), encoded by PROKKA_01559.
- 5'-Methylthioadenosine + H2O => Adenine + 5-Methylthio-D-ribose in the cytoplasm. Methylthioadenosine methylthioribohydrolase (EC 3.2.2.9, 3.2.2.16), encoded by PROKKA_00413 or PROKKA_01106.
- L-Cystine + H2O => Pyruvate + Ammonia + Thiocysteine in the cytoplasm. L-Cystine L-Cysteine-lyase (deaminating) (EC 4.4.1.1, 4.4.1.8), encoded by PROKKA_01559.
- Mercaptopyruvate + L-Glutamate => L-Cysteine + 2-Oxoglutarate in the cytoplasm. L-Cysteine:2-oxoglutarate aminotransferase (EC 2.6.1.1, 2.6.1.3), encoded by PROKKA_02062.
- L-Cysteate + 2-Oxoglutarate <=> 3-Sulfopyruvate + L-Glutamate in the cytoplasm. L-cysteate:2-oxoglutarate aminotransferase (EC 2.6.1.1), encoded by PROKKA_02062.
- 3-Sulfino-L-alanine + 2-Oxoglutarate => 3-Sulfinylpyruvate + L-Glutamate in the cytoplasm. 3-sulfino-L-alanine:2-oxoglutarate aminotransferase (EC 2.6.1.1), encoded by PROKKA_02062.

Subsystem: Cysteine and methionine metabolism